Possible Homo sapiens genes, matched automatically to the figure's text: MAPK11, MAPK9, PRKAA2, IRS2, IRS4, PRKAA1, MAPK8, PRKAG2, AKT1, IRS1, PRKAG3, MAPK10, MAPK13, MAPK14, AKT2, MAPK12, EIF2AK3, AKT3, SERPINA2, SLURP1, PRKAG1, PRKAB1, MAPK3, MAPK1, PRKAB2

Caption: Insulin resistance in the fetus from gestational diabetes mellitus. Gestational diabetes mellitus (GDM) is a disease coursing with fetal hyperinsulinemia and associated with metabolic alterations that result in reduced bioavailability of nitric oxide (NO) and altered expression of insulin receptors (IRs). These alterations, and perhaps hyperinsulinemia itself, may result in abnormal expression and activity of several molecules associated with endoplasmic reticulum stress (ERS) [IRE-1α, JNK, PERK, and likely AMPK (AMPK?)], which could also lead to the activation of the unfolded protein response (UPR) pathway. ERS via this set of alterations could result in Insulin resistance in the fetus/newborn. Insulin resistance could alternatively be caused by Other mechanisms, including membrane transport of L-arginine, the substrate for NO synthesis, adenosine receptors (ARs) expression and/or activation, hypoxia or high extracellular concentration of D-glucose, and arginases (ARGs) activity, a metabolic pathway that consume L-arginine in endothelial cells. All these factors could result in increased inhibitor phosphorylation of IRS-1, perhaps involving the subtype A of IRs (IR-A) with a deficient signaling pathway mediated by p44/42mapk (MAPK) and protein kinase B/Akt. These phenomena lead to reduced synthesis and/or bioavailability of NO in the endothelial cells from the human placenta. Since insulin signaling is crucial maintaining a normal metabolism of lipids and angiogenesis and vasculogenesis in the human placenta from normal pregnancies, GDM-associated fetal insulin resistance could result in altered mother-to-fetus transplacental transfer due to altered expression and activity of cholesterol transporters, and metabolism of lipids leading to accumulation of fatty acids, docosahexaenoic acid (DHA), or cholesterol. A generalized metabolic disturbance referred as Dyslipidaemia. The latter is also associated with increased expression of ERS markers, and could also be due to hyperinsulinemia (Hyperinsulinemia ?). Additionally, insulin resistance results in a lack of modulation of physiological Angiogenesis and vasculogenesis in pregnancy where and increase in vascular growth factors, hyperinsulinemia, IRs and ERS molecules, including AMPK activity, are potentially involved. All these phenomena, i.e., GDM, ERS, angiogenesis and dyslipidaemia, develop with altered expression and activity of common molecules due to the state of insulin resistance in the fetoplacental vasculature. The final result is an abnormal function of the fetal endothelium (Fetal endothelial dysfunction) that ends with Adverse fetal outcome characterized by increased risk of fetal/newborn atherosclerosis, macrosomia, neurological disorders, and insulin resistance.
Paper: Insulin Is a Key Modulator of Fetoplacental Endothelium Metabolic Disturbances in Gestational Diabetes Mellitus. Luis Sobrevia, et al. Front Physiol. 2016;7:119. PMC4815008, Figure 4
Pathway figure: Insulin resistance in the fetus from gestational diabetes mellitus
